Automatic matches of the figure's words to Homo sapiens gene names (unchecked): AKT3, AKT1, AKT2, KDM6B, ACSM3, NTRK1

Caption: As innate immune cells in the CNS, microglia are activated after SAH in vivo and in vitro. Microglia then initiate an inflammatory cascade to aggravate neuronal damage, which is an important cause of EBI. A neurosteroid, DHEA, exerts an anti-inflammatory effect after Hb exposure by initiating the TrkA/Akt signalling pathway and inducing the expression of the H3K27me3 demethylase, Jmjd3. Jmjd3 then negatively regulates proinflammatory genes and modulates the proinflammatory/anti-inflammatory switch, possibly through its downstream transcription factors
Paper: DHEA Attenuates Microglial Activation via Induction of JMJD3 in Experimental Subarachnoid Haemorrhage. Tao Tao, et al. J Neuroinflammation. 2019;16:243. PMC6883548, F9
Pathway figure: As innate immune cells in the CNS, microglia are activated after SAH in vivo and in vitro
